Pathway: oxidative phosphorylation
Organism: Symphalangus syndactylus (Siamang) (Hylobates syndactylus)

Class: Energy metabolism

Member: Cytochrome c oxidase subunit 5A, mitochondrial, gene COX5A, UniProt B0VYX6
  Location: Mitochondrion inner membrane; Peripheral membrane protein; Matrix side
  Function: Component of the cytochrome c oxidase, the last enzyme in the mitochondrial electron transport chain which drives oxidative phosphorylation. The respiratory chain contains 3 multisubunit complexes succinate dehydrogenase (complex II, CII), ubiquinol-cytochrome c oxidoreductase (cytochrome b-c1 complex, complex III, CIII) and cytochrome c oxidase (complex IV, CIV), that cooperate to transfer electrons derived from NADH and succinate to molecular oxygen, creating an electrochemical gradient over the inner membrane that drives transmembrane transport and the ATP synthase. Cytochrome c oxidase is the component of the respiratory chain that catalyzes the reduction of oxygen to water. Electrons originating from reduced cytochrome c in the intermembrane space (IMS) are transferred via the dinuclear copper A center (CU(A)) of subunit 2 and heme A of subunit 1 to the active site in subunit 1, a binuclear center (BNC) formed by heme A3 and copper B (CU(B)). The BNC reduces molecular oxygen to 2 water molecules using 4 electrons from cytochrome c in the IMS and 4 protons from the mitochondrial matrix.
  Evidence for the pathway: by similarity
Member: Cytochrome c oxidase subunit 1, gene MT-CO1, UniProt Q34800, EC 7.1.1.9
  4 Fe(II)-[cytochrome c] + O2 + 8 H(+)(in) => 4 Fe(III)-[cytochrome c] + 2 H2O + 4 H(+)(out) [RHEA:11436]
  Cofactors: heme, Cu cation
  Location: Mitochondrion inner membrane; Multi-pass membrane protein
  Function: Component of the cytochrome c oxidase, the last enzyme in the mitochondrial electron transport chain which drives oxidative phosphorylation. The respiratory chain contains 3 multisubunit complexes succinate dehydrogenase (complex II, CII), ubiquinol-cytochrome c oxidoreductase (cytochrome b-c1 complex, complex III, CIII) and cytochrome c oxidase (complex IV, CIV), that cooperate to transfer electrons derived from NADH and succinate to molecular oxygen, creating an electrochemical gradient over the inner membrane that drives transmembrane transport and the ATP synthase. Cytochrome c oxidase is the component of the respiratory chain that catalyzes the reduction of oxygen to water. Electrons originating from reduced cytochrome c in the intermembrane space (IMS) are transferred via the dinuclear copper A center (CU(A)) of subunit 2 and heme A of subunit 1 to the active site in subunit 1, a binuclear center (BNC) formed by heme A3 and copper B (CU(B)). The BNC reduces molecular oxygen to 2 water molecules using 4 electrons from cytochrome c in the IMS and 4 protons from the mitochondrial matrix.
  Evidence for the pathway: by similarity
